Relations of Homo sapiens PDZK1 in PhosphoSitePlus, through Pathway Commons

PDZK1 has its phosphorylation controlled by PRKACA [PMID 21653824].